OptFlux repository model iVS941: Propanoate metabolism
Organism: Methanosarcina acetivorans C2A
1 reaction and 1 gene.
The model file names no subsystems; reactions are grouped by the subsystem or pathway that their identifiers have in BiGG, VMH, KEGG or MetaCyc, so a group may be only a fragment of its pathway.

- ATP + CoA + Propionate n C3 0 → AMP + Propanoyl CoA + Diphosphate in the cytosol. acetyl CoA synthase propionate (EC 6.2.1.17), encoded by MA_RS15265.